NDUFA7 (NADH dehydrogenase (ubiquinone) 1 alpha subcomplex, 7, 14.5kDa)
Signalling relations curated in SPIKE. Organism: Homo sapiens.

Member of: HP subcomplex (complex)
Interacts with: ELAC2 (IP) [PMID 16169070]; PRKAB1 (IP) [PMID 16169070]